Curated chemical-gene interactions, Comparative Toxicogenomics Database
Organism: Homo sapiens

Interactions in context:
- [the compound binds to and results in increased activity of RNASEL protein] which results in increased expression of OAS1 mRNA (PMID 24651439)
- [OAS1 protein results in increased metabolism of Adenosine Triphosphate] which results in increased chemical synthesis of the compound (PMID 15732009)
- [[Poly I-C co-treated with Interferon-alpha] results in increased activity of OAS1 protein] which results in increased abundance of the compound (PMID 26055709)
- [the compound binds to and results in increased activity of RNASEL protein] which results in increased expression of OAS2 mRNA (PMID 24651439)
- [Antiviral Agents binds to and results in decreased activity of PDE12 protein] which results in increased abundance of the compound (PMID 26055709)
- PDE12 gene mutant form results in increased abundance of the compound (PMID 26055709)
- the compound binds to and results in increased activity of RNASEL protein (PMID 26055709)
- [the compound binds to and results in increased activity of RNASEL protein] which results in increased expression of SOD2 mRNA (PMID 24651439)
- [the compound binds to and results in increased activity of RNASEL protein] which results in increased expression of SOD2 protein (PMID 24651439)
- [the compound binds to and results in increased activity of RNASEL protein] which results in increased expression of TLR3 mRNA (PMID 24651439)
- [the compound binds to and results in increased activity of RNASEL protein] which results in increased uptake of Glucose (PMID 24651439)

Effects on cell and tissue processes:
- [the compound binds to and results in increased activity of RNASEL protein] which results in increased positive regulation of glucose import, in Muscle, Skeletal, Muscle Cells, Cells, Cultured (PMID 24651439)
- [the compound binds to and results in increased activity of RNASEL protein] promotes the reaction [INS protein results in increased positive regulation of protein kinase B signaling], in Muscle, Skeletal, Muscle Cells, Cells, Cultured (PMID 24651439)

Compound: 2',5'-oligoadenylate (MeSH C023505)
